 (BioModels MODEL2408040003): *Polyamine metabolism
Organism: an unnamed organism
10 reactions and 10 genes.

reaction | equation | compartment | EC | gene rule | PMID
ARGNg: arginase | H2O + L_Arginine => L_Ornithine + Urea | glycosome | 3.5.3.1 | LdBPK_351490 | -
ORNDC: ornithine decarboxylase | H + L_Ornithine => CO2 + Putrescine | cytosol | 4.1.1.17 | LdBPK_120105 | -
SPMS: spermidine synthase | S_Adenosylmethioninamine + Putrescine => H + 5_Methylthioadenosine + Spermidine | cytosol | 2.5.1.16 | LdBPK_040570 | -
GSS: glutathionylspermidine synthase | ATP + Reduced_glutathione + Spermidine => ADP + Phosphate + H + Glutathionylspermidine | cytosol | 6.3.1.8 | LdBPK_271770 | -
TRYS: trypanothione synthetase | ATP + Reduced_glutathione + Glutathionylspermidine <=> ADP + Phosphate + 4 H + Reduced_trypanothione | cytosol | 6.3.1.9 | LdBPK_364510 or LdBPK_230500 | -
TRPDOX: trypanothione / tryparedoxin system | Oxidized_tryparedoxin + Reduced_trypanothione => Reduced_tryparedoxin + Oxidized_trypanothione | cytosol | - | - | -
TRYR: trypanothione reductase | Nicotinamide adenine dinucleotide phosphate + Reduced_trypanothione <=> H + Nicotinamide adenine dinucleotide phosphate reduced + Oxidized_trypanothione | cytosol | 1.8.1.12 | LdBPK_050350 | -
TRYP: tryparedoxin peroxidase | Reduced_trypanothione + Hydrogen_peroxide <=> 2 H2O + Oxidized_trypanothione | cytosol | 1.11.1.15 | LdBPK_151140 or LdBPK_151120 | -
TRYPm: tryparedoxin peroxidase | Hydrogen_peroxide + Reduced_trypanothione <=> 2 H2O + Oxidized_trypanothione | mitochondria | 1.11.1.15 | LdBPK_230050 | -
TRYPg: tryparedoxin peroxidase | h2o2 + trprd <=> 2 H2O + trpox | glycosome | 1.11.1.15 | LdBPK_151140 or LdBPK_151120 | -

Genes: LdBPK_351490, LdBPK_120105, LdBPK_040570, LdBPK_271770, LdBPK_364510, LdBPK_230500, LdBPK_050350, LdBPK_151140, LdBPK_151120, LdBPK_230050